MNXR197534: reaction in the MetaNetX namespace

Reaction: 2-hydroxy-5-chloromuconate + NH4(+) = H(+) + (2Z,4Z)-2-amino-5-chlorohexa-2,4-dienedioate + H2O
Mass and charge balanced.

The same reaction in each source database:
- ModelSEED rxn45237: H2O + (2Z,4Z)-2-amino-5-chlorohexa-2,4-dienedioate = NH3 + (2Z,4Z)-2-chloro-5-hydroxyhexa-2,4-dienedioate
